Transport systems of one family in the Transporter Classification Database (P-P-bond-hydrolysis-driven transporters).

H+-translocating vacuolar (tonoplast) pyrophosphatase of 770 aas, AVP1. 87% identical to the ortholog in rye (Secale cereale), found in the plasma membrane with 762 aas and 14 TMSs, ScHP1 (Wang et al. 2016). t contributes to the trans-tonoplast (from cytosol to vacuole lumen) H+-electrochemical potential difference and establishes a proton gradient of similar and often greater magnitude than the H+-ATPase in the same membrane (Kim et al. 1994). It also facilitates auxin transport by modulating the apoplastic pH, and it regulates auxin-mediated developmental processes (Li et al. 2005). It confers tolerance to NaCl and to drought by increasing ion retention (Gaxiola et al. 2001). H+-pyrophosphatases are major determinants of plant tolerance to amine fungicides (Hernández et al. 2016). As expected, a pmf can be used via AVP1 to make pyrophosphate (Scholz-Starke et al. 2019).
Example: V-PPase of Arabidopsis thaliana [Plant vacuoles]
Substrates: proton
Protein: AVP1 (P31414) - Pyrophosphate-energized vacuolar membrane proton pump 1 - Arabidopsis thaliana (Mouse-ear cress) - 16 TMS - Vacuole membrane / Multi-pass membrane protein
PMIDs: 1311852, 11442058, 11130712, 14593172, 8281187, 8083239, 8016125, 7852329, 9268385, 10806252, 11572991, 14581622, 15215502, 16210544

H+-translocating acidocalcisome pyrophosphatase
Example: V-PPase of Chlamydomonas reinhardtii [Algae]
Substrates: hydron
Protein: Q93Y49 - Proton-translocating inorganic pyrophosphatase - Chlamydomonas reinhardtii - 16 TMS

Na+-translocating PPase (Malinen et al., 2007)BacteriaNa-PPase of Moorella thermoacetica (Q2RIS7)
Substrates: sodium(1+)
Protein: hppA1 (Q2RIS7) - Putative K(+)-stimulated pyrophosphate-energized sodium pump 1 - Moorella thermoacetica (strain ATCC 39073 / JCM 9320) - 16 TMS - Secreted
PMIDs: 18631365

Na+-translocating K+-stimulated PPase, HppA, of 726 aas and 16 TMSs (Malinen et al., 2007). The 3-d resting state structure has been solved to 2.6 Å (Kellosalo et al. 2012). The structure shows that the hydrolytic center is 20 Å above the membrane, coupled to the gate formed by the conserved Asp(243), Glu(246) and Lys(707) by an unusual "coupling funnel" of six α-helices. Helix 12 may slide down upon substrate binding to open the gate by a simple binding-change mechanism. Below the gate, four helices form the exit channel. Superimposing helices 3 to 6, 9 to 12, and 13 to 16 suggests that this PPases arose by gene triplication (Kellosalo et al. 2012).
Example: Na+-PPase of Thermatoga maritima (Q9S5X0) [Bacteria]
Substrates: sodium(1+)
Protein: hppA (Q9S5X0) - K(+)-stimulated pyrophosphate-energized sodium pump - Thermotoga maritima (strain ATCC 43589 / DSM 3109 / JCM 10099 / NBRC 100826 / MSB8) - 16 TMS - Cell membrane / Multi-pass membrane protein
Structures: 4AV3, 4AV6, 5LZQ, 5LZR, 6QXA
PMIDs: 10360571, 9440516, 11343697

Na+-transporting, K+-dependent pyrophosphatase (Luoto et al., 2011).
Example: Na+-pyrophosphatase of Anaerostipes caccae (B0M926) [Bacteria]
Substrates: sodium(1+)
Protein: B0M926 - Putative K(+)-stimulated pyrophosphate-energized sodium pump - Anaerostipes caccae DSM 14662 - 16 TMS - Cell membrane / Multi-pass membrane protein

Na+-transporting, K+-dependent pyrophosphatase (Luoto et al., 2011).
Example: Na+-pyrophosphatase of Chloronbium limicola (B3ECG6) [Bacteria]
Substrates: sodium(1+)
Protein: B3ECG6 - Putative K(+)-stimulated pyrophosphate-energized sodium pump 1 - Chlorobium limicola (strain DSM 245 / NBRC 103803) - 16 TMS - Cell membrane / Multi-pass membrane protein

K+-activated, H+-transporting pyrophosphatase, H+-PPase (Huang et al. 2013). Trp-602 is a crucial residue that may stabilize the structure of the catalytic region (Chen et al. 2014).
Example: H+-PPase of Chlostridium tetani (Q898Q9) [Firmicutes]
Substrates: hydron
Protein: hppA (Q898Q9) - Putative K(+)-stimulated pyrophosphate-energized sodium pump - Clostridium tetani (strain Massachusetts / E88) - 16 TMS - Cell membrane / Multi-pass membrane protein
PMIDs: 12552129

Vacuolar H+-PPase. 3-d structure known at 2.3 Å resolution (Charles et al., 2011; Lin et al. 2012). Each subunit consists of an integral membrane domain formed by 16 transmembrane helices. imidodiphosphate is bound in the cytosolic surface of each subunit and trapped by numerous charged residues and five Mg2+ ions. A proton translocation pathway is formed by six core transmembrane helices. Proton pumping is initialized by PPi hydrolysis, and H+ is then transported into the vacuolar lumen through a pathway consisting of Arg242, Asp294, Lys742 and Glu301 (Lin et al. 2012). Substrate binding induces changes in domain interactions (Hsu et al. 2015).
Example: H+-PPase of Vigna radiata (P21616) [Plants (mung bean)]
Substrates: hydron
Protein: P21616 - Pyrophosphate-energized vacuolar membrane proton pump - Vigna radiata var. radiata (Mung bean) (Phaseolus aureus) - 16 TMS - Vacuole membrane / Multi-pass membrane protein
Structures: 4A01, 5GPJ, 6AFS, 6AFT, 6AFU, 6AFV, 6AFW, 6AFX, 6AFY, 6AFZ
PMIDs: 2555340, 10477275

Vacuolar proton-translocating pyrophosphatase (Meng et al. 2011).
Example: Proton-PPase of Dunaliella viridis [Halotolerant algae]
Substrates: hydron
Protein: E2E6H3 - Vacuolar H+-pyrophosphatase - Dunaliella viridis - 16 TMS

The K -stimulated H ,Na -PPase. Transports both Na and H noncompetitively in a single catalytic cycle (Luoto et al. 2013).
Example: H+,Na+-PPase of Bacteroides vulgatus (A6L2M4) [Bacteria]
Substrates: sodium(1+), hydron
Protein: A6L2M4 - Putative K(+)-stimulated pyrophosphate-energized sodium pump - Bacteroides vulgatus (strain ATCC 8482 / DSM 1447 / NCTC 11154) - 16 TMS - Cell membrane / Multi-pass membrane protein

The K+-stimulated H+, Na+-PPase. Transports both Na+ and H+ noncompetitively in a single catalytic cycle (Luoto et al., 2013a, b).
Example: H+, Na+-PPase of Prevotella oralis (E7RS29) [Bacteria]
Substrates: sodium(1+), hydron
Protein: E7RS29 - Putative K(+)-stimulated pyrophosphate-energized sodium pump - Prevotella oralis ATCC 33269 - 16 TMS - Cell membrane / Multi-pass membrane protein

The K+-stimulated H+, Na+-PPase. Transports both Na+ and H+ noncompetitively in a single catalytic cycle (Luoto et al., 2013a, b).
Example: H+, Na+-PPase of Verucomicrobiae bacterium (B5JQT8) [Bacteria]
Substrates: sodium(1+), hydron
Protein: B5JQT8 - Putative K(+)-stimulated pyrophosphate-energized sodium pump - Verrucomicrobiae bacterium DG1235 - 16 TMS - Cell membrane / Multi-pass membrane protein

The K+-stimulated H , Na +-PPase. Transports both Na + and H + noncompetitively in a single catalytic cycle (Luoto et al., 2013a, b).
Example: The K -stimulated H , Na -PPase of Clostridium leptum [Bacteria]
Substrates: sodium(1+), hydron
Protein: A7VNH8 - Putative K(+)-stimulated pyrophosphate-energized sodium pump - Clostridium leptum DSM 753 - 16 TMS - Cell membrane / Multi-pass membrane protein

K+-stimulated Na+-PPase
Example: K+-stimulated PPase of Methanosarcina mazei (Q8PYZ8) [Archaea]
Substrates: sodium(1+)
Protein: hppA1 (Q8PYZ8) - K(+)-stimulated pyrophosphate-energized sodium pump - Methanosarcina mazei (strain ATCC BAA-159 / DSM 3647 / Goe1 / Go1 / JCM 11833 / OCM 88) (Methanosarcina frisia) - 16 TMS - Cell membrane / Multi-pass membrane protein

K+-insensitive pyrophosphatase-energized proton pump of 665 aas (Baltscheffsky and Persson 2014).
Example: PPase of Korarchaeum cryptofilum [Korarchaeota]
Substrates: hydron
Protein: B1L5G5 - K(+)-insensitive pyrophosphate-energized proton pump - Korarchaeum cryptofilum (strain OPF8) - 15 TMS - Cell membrane / Multi-pass membrane protein

Vacuolar H+-pyrophosphatase of 771 aas, Ovp1. Expression increases cold tolerance in rice (Zhang et al. 2011). Rice also have a similar paralogue, Ovp2, of 767 aas (P93410). It is 88% identical to Ovp1. The corn (Zea mays) orthologue of 766 aas and 16 TMSs (97% identical to the rice protein), Vpp1, is up-regulated in shoots and roots of maize seedlings under dehydration, cold and high salt stresses, suggesting a role in abiotic stress tolerance (Yue et al. 2008).
Example: Ovp1 of Oriza sativa [Plants]
Substrates: hydron
Protein: O80384 - Ovp1 - Oryza sativa (Rice) - 16 TMS

H+-transporting pyrophosphatase of 816 aas (Drozdowicz et al. 2003). It is inhibited by 5-10 μM aminomethylenediphosphonate (AMDP) which also inhibits trypomastigotes and parasite growth (Drozdowicz et al. 2003).
Example: H+-transporting pyrophosphatase of Toxoplasma gondii
Substrates: hydron
Protein: B6KH90 - H-translocating inorganic pyrophosphatase TV P,putative - Toxoplasma gondii (strain ATCC 50861 / VEG) - 17 TMS

Proton (H+) translocating pyrophosphatase in the alveolar sac, of 746 aas and ~16 TMSs. It is a homodimer involved in organellar acidification (Folgueira et al. 2021).
Example: H+-PPase of Philasterides dicentrarchi
Substrates: hydron
Protein: QIJ96372.1 - H+-translocating pyrophosphatase - Philasterides dicentrarchi - 16 TMS

Vacuolar H+ importing pyrophosphatase, VP1, of 717 aas and 16 TMSs in an apparent 5 + 6 + 5 TMS arrangement.
Example: H+-pumping diphosphatase, VP1, of Plasmodium falciparum
Substrates: hydron, diphosphate(4-), diphosphate(4-)
Protein: VP1 (Q8IKR1) - H(+)-exporting diphosphatase - Plasmodium falciparum (isolate 3D7) - 16 TMS - Membrane / Multi-pass membrane protein

Sodium- and/or proton-translocating pyrophosphatase of 719 aas and 16 TMSs in a 5 + 6 + 5 TMS arrangement.
Example: ion transporting pyrophosphatase of an Asgard group archaeon
Substrates: hydron, diphosphate(4-)
Protein: NHJ47495.1 - MAG: sodium-translocating pyrophosphatase - Asgard group archaeon - 16 TMS

Pyrophosphate-energized vacuolar membrane proton pump 1 (BnVP1) of 763 aas and about 15 - 17 TMSs., possibly in a 5 + 6 + 5 TMS arrangement. Plants have developed defense mechanisms against cadmium (Cd) stress, with vacuolar compartmentalization of Cd2+ being a crucial process in Cd detoxification. The transport of Cd into vacuoles by these cation / H+ antiporters is powered by the pH gradient created by proton pumps (Zhu et al. 2024). BnVP1 expression was significantly higher in ramie roots than in shoots. Cd treatments markedly induced BnVP1 expression in both roots and leaves of ramie seedlings, with a more pronounced effect in roots. Additionally, BnVP1 expression was significantly upregulated by the plant hormone methyl jasmonate (MeJA). Heterologous expression of BnVP1 in transgenic Arabidopsis significantly enhanced V-PPase activity in the roots. The growth performance, root elongation, and total chlorophyll content of transgenic plants with high tonoplast H+-PPase (V-PPase) activity were superior to those of wild-type plants. Overexpression of BnVP1 reduced membrane lipid peroxidation and ion leakage, and significantly increased Cd accumulation in the roots of transgenic Arabidopsis seedlings (Zhu et al. 2024). BnVP1 confers cadmium tolerance in Arabidopsis thaliana.
Example: BnVP1 of Boehmeria nivea
Substrates: hydron, diphosphate(4-)
Protein: UGK58164.1 - pyrophosphate-energized vacuolar membrane proton pump 1 - Boehmeria nivea - 16 TMS

H+-translocating pyrophosphatase (PPiase)/synthase. It has two distinct roles depending on its location, acting as a PPi hydrolyzing intracellular proton pump in acidocalcisomes but as a PPi synthetase in the chromatophore membranes (Seufferheld et al. 2004).
Example: H+-PPase of Rhodospirillum rubrum (O68460) [Bacteria]
Substrates: hydron
Protein: hppA (O68460) - K(+)-insensitive pyrophosphate-energized proton pump - Rhodospirillum rubrum (strain ATCC 11170 / ATH 1.1.1 / DSM 467 / LMG 4362 / NCIMB 8255 / S1) - 16 TMS - Cell membrane / Multi-pass membrane protein
PMIDs: 9630689, 15292143, 11956221

H+-translocating pyrophosphatase. This protein has a basic 16 TMS topology with several large cytoplasmic loops containing functional motifs as well as one or two C-terminal TMS(s) (Mimura et al., 2004). Residues involved in energy coupling and proton transport have been identified (Hirono et al. 2007). H+-PPase may be present as an oligomer made up of at least two or three sets of dimers (Mimura et al. 2005).
Example: H+-PPase of Streptomyces coelicolor (Q6BCL0) [Bacteria]
Substrates: hydron
Protein: Q6BCL0 - H+-pyrophosphatase - Streptomyces coelicolor - 17 TMS - Cell inner membrane / Multi-pass membrane protein
PMIDs: 15187077

Vacuolar Ca2+-hypersenstive, K+-insensitive, H+ -translocating, inorganic pyrophosphatase, AVP2 (Drozdowicz et al., 2000)PlantsAVP2 of Arabidopsis thaliana (Q56ZN6)
Substrates: hydron
Protein: AVPL1 (Q56ZN6) - Pyrophosphate-energized membrane proton pump 2 - Arabidopsis thaliana (Mouse-ear cress) - 17 TMS - Golgi apparatus membrane / Multi-pass membrane protein
PMIDs: 10806252, 11130712, 14593172, 15215502, 11163790

Na+ -translocating PPase (Malinen et al., 2007)ArchaeaNa+ -PPase of Methanosarcina mazei (Q8PYZ7)
Substrates: sodium(1+)
Protein: hppA2 (Q8PYZ7) - K(+)-insensitive pyrophosphate-energized proton pump - Methanosarcina mazei (strain ATCC BAA-159 / DSM 3647 / Goe1 / Go1 / JCM 11833 / OCM 88) (Methanosarcina frisia) - 16 TMS - Cell membrane / Multi-pass membrane protein
PMIDs: 12125824

H+-Pyrophosphatase of 810 aas and ~17 TMSs. It is present in intracellular vacuoles and functions in vacuolar acidification and homeostasis (Folgueira et al. 2021).
Example: H+-pyrophosphatase of Philasterides dicentrarchi
Substrates: hydron
Protein: QIJ96373.1 - H+-translocating pyrophosphatase - Philasterides dicentrarchi - 17 TMS

Vacuolar Ca2+-dependent H+ pumping pyrophosphatase, PPase or VP2, of 1057 aas and ~ 18 TMSs in a 2 + 1 + 2 + 5 + 10 TMS arrangement (Wunderlich 2022).
Example: PPase, VP2, of Plasmodium falciparum
Substrates: hydron, diphosphate(4-)
Protein: VP2 (Q8I570) - H(+)-exporting diphosphatase - Plasmodium falciparum (isolate 3D7) - 16 TMS - Membrane / Multi-pass membrane protein

H+-translocating pyrophosphatase Archaea H+-PPase of Pyrobaculum aerophilum
Substrates: hydron
Protein: hppA (Q8ZWI8) - K(+)-insensitive pyrophosphate-energized proton pump - Pyrobaculum aerophilum (strain ATCC 51768 / DSM 7523 / JCM 9630 / CIP 104966 / NBRC 100827 / IM2) - 16 TMS - Cell membrane / Multi-pass membrane protein
PMIDs: 10556526, 11792869

Membrane-bound sodium- and potassium-regulated, proton-translocating pyrophosphatase of 806 aas. One report claims it transports only H+, not Na+ and that Na+ inhibits by competing with Mg2+ (Luoto et al. 2015), although a previous report claimed that it transports Na+ under normal physiological conditions, but protons if the Na+ concentration is low (Luoto et al. 2013).
Example: Na+/H+-PPase of Chlorobium limicola [Chlorobi]
Substrates: sodium(1+), hydron
Protein: B3ECG7 - K(+)-insensitive pyrophosphate-energized proton pump - Chlorobium limicola (strain DSM 245 / NBRC 103803) - 18 TMS - Cell membrane / Multi-pass membrane protein

Electrogenic H+-translocating Mg2+-pyrophosphatase, HhpA of 867 aas. Inhibited by Na+ and regulated by K+ as well (Luoto et al. 2015).
Example: P2ase of Cellulomonas fimi [Actinobacteria]
Substrates: hydron
Protein: F4H4X4 - K(+)-insensitive pyrophosphate-energized proton pump - Cellulomonas fimi (strain ATCC 484 / DSM 20113 / JCM 1341 / NBRC 15513 / NCIMB 8980 / NCTC 7547) - 18 TMS - Cell membrane / Multi-pass membrane protein

H+ or Na+-translocating pyrophosphatase of 797 aas, HppA (Luoto et al. 2015).
Example: Pyrophosphatase of Azobacteroides pseudotrichonymphae genomovar. CFP2 [Bacteroidetes]
Substrates: sodium(1+), hydron
Protein: B6YQJ7 - K(+)-insensitive pyrophosphate-energized proton pump - Azobacteroides pseudotrichonymphae genomovar. CFP2 - 18 TMS - Cell membrane / Multi-pass membrane protein

H+-translocating pyrophosphatase of 836 aas, HppA (Luoto et al. 2015)
Example: P2ase of Accumulibacter phosphatis [Proteobacteria]
Substrates: hydron
Protein: C7RKM6 - K(+)-insensitive pyrophosphate-energized proton pump - Accumulibacter phosphatis (strain UW-1) - 18 TMS - Cell membrane / Multi-pass membrane protein

The entry described above is The H+, Na+-translocating Pyrophosphatase (M+-PPase) Family (TC 3.A.10).